A compound

## Properties
* Formula: C6H11N3O7P2
* Exact mass: 299.0072
* Mol weight: 299.12

## Reactions
* this compound + 4-Methyl-5-(2-phosphooxyethyl)thiazole <=> Diphosphate + Thiamin monophosphate (R03223, EC 2.5.1.3)
* ATP + 4-Amino-2-methyl-5-(phosphooxymethyl)pyrimidine <=> ADP + this compound (R04509, EC 2.7.4.7)
* this compound + 2-(2-Carboxy-4-methylthiazol-5-yl)ethyl phosphate <=> Thiamin monophosphate + Diphosphate + CO2 (R10712, EC 2.5.1.3)
* this compound + 2-[(2R,5Z)-2-Carboxy-4-methylthiazol-5(2H)-ylidene]ethyl phosphate <=> Diphosphate + Thiamin monophosphate + CO2 (R11312, EC 2.5.1.3)

## Pathways
* Thiamine metabolism (map00730)
* Metabolic pathways (map01100)
* Biosynthesis of cofactors (map01240)

## Modules
* Thiamine biosynthesis, prokaryotes, AIR (+ DXP/tyrosine) => TMP/TPP (M00127)
* Thiamine biosynthesis, prokaryotes, AIR (+ DXP/glycine) => TMP/TPP (M00895)
* Thiamine biosynthesis, archaea, AIR (+ NAD+) => TMP/TPP (M00896)
* Thiamine biosynthesis, plants, AIR (+ NAD+) => TMP/thiamine/TPP (M00897)
* Thiamine biosynthesis, pyridoxal-5P => TMP/thiamine/TPP (M00898)
* Thiamine salvage pathway, HMP/HET => TMP (M00899)

The compound described above: 4-Amino-5-hydroxymethyl-2-methylpyrimidine diphosphate
KEGG compound C04752
Also called: 4-Amino-2-methyl-5-(diphosphooxymethyl)pyrimidine; HMP-PP

## Cross-references
* PubChem: 7322
* ChEBI: 16629
* KNApSAcK: C00007609
* J-GLOBAL: J852.283I
